Curated chemical-gene interactions, Comparative Toxicogenomics Database
Organism: Homo sapiens

Interactions in context:
- ALDH2 protein results in increased metabolism of the compound (PMID 11744614)

Compound: 3-hydroxybenzaldehyde (MeSH C011275)
